Organisms with evidence: Pyrococcus horikoshii
Source: MetaCyc

Reactions in order:
1. 3-phospho-D-glycerate + GDP-α-D-mannose => H+ + 2-O-(α-D-mannosyl)-3-phospho-D-glycerate + GDP (EC 2.4.1.217)
   enzyme: mannosyl-3-phosphoglycerate synthase [Pyrococcus horikoshii], encoded by mngA (PH0927); activated by Mg2+ (allosteric)
2. H2O + 2-O-(α-D-mannosyl)-3-phospho-D-glycerate => 2-O-(α-D-mannosyl)-D-glycerate + phosphate (EC 3.1.3.70)
   enzyme: mannosyl-3-phosphoglycerate phosphatase [Pyrococcus horikoshii], encoded by mngB (PH0926); activated by Mg2+ (allosteric)

Genes (2): mngA, mngB

Pathway name: mannosylglycerate biosynthesis I

Identifier: PWY-5656
Pathway class: Mannosylglycerate Biosynthesis
Linked pathways: GDP-α-D-mannose -> GDP-mannose biosynthesis
Expected taxonomic range: Archaea; Bacteria
